Adenylosuccinate lyase (gene ADSL, UniProt A3KN12, BMDBP00935)

Organism: Bos taurus
Type: enzyme
EC: 4.3.2.2
General function: Nucleotide transport and metabolism
Specific function: Catalyzes two non-sequential steps in de novo AMP synthesis: converts (S)-2-(5-amino-1-(5-phospho-D-ribosyl)imidazole-4-carboxamido)succinate (SAICAR) to fumarate plus 5-amino-1-(5-phospho-D-ribosyl)imidazole-4-carboxamide, and thereby also contributes to de novo IMP synthesis, and converts succinyladenosine monophosphate (SAMP) to AMP and fumarate.

Reactions:
Adenylsuccinic acid <=> Fumaric acid + Adenosine monophosphate
SAICAR <=> Fumaric acid + AICAR

Pathways:
5-amino-1-(5-phospho-D-ribosyl)imidazole-4-carboxamide from 5-amino-1-(5-phospho-D-ribosyl)imidazole-4-carboxylate: step 2/2; AMP biosynthesis via de novo pathway; AMP from IMP: step 2/2.; Aspartate Metabolism (SMP0087165); IMP biosynthesis via de novo pathway; Purine Metabolism (SMP0087239)

Associated metabolites:
5-Aminoimidazole ribonucleotide; Phosphoribosyl formamidocarboxamide